Automatic matches of the figure's words to Homo sapiens gene names (unchecked): TRAF2, CAP1, CAP2, WNT5A, FZD5, ROR1, MTOR

Caption: A TRAF2 forms a complex downstream of TNFR1 with RIPK1, TRADD, and cIAP1/2, which inhibits apoptosis and activates NF-kB, JNK and p38. NF-kB, in turn, increases the expression of VEGF, thus sustaining angiogenesis. Also, both VEGF and NF-kB promote the differentiation of Tregs, thus sustaining immune escape. VEGF contributes to immune suppression by stimulating the proliferation of MDSCs. p38 and JNK promotes cell survival, and, in addition, JNK sustains EMT and, therefore, cancer aggressiveness. By promoting NIK degradation, the TRAF2-mediated TNFR1 signaling seems to play a role in the polarization of macrophages towards an M2 pro-tumoral phenotype. B TRAF2 stimulates cancer aggressiveness by activating the PI3K/Akt/mTOR signaling pathway downstream of TNFR2. This pathway inhibits autophagy and, by suppressing TRAF2 degradation, promotes the M2 macrophage polarization. C TRAF2 sustains the noncanonical Wnt signaling mediated by Wnt5a, which activates NF-kB and triggers inflammation. The dotted squares indicate the molecules or cellular events activated by each of the three receptors (purple dotted squares: TNFR1 pathway; green dotted squares: TNFR2 pathway; red dotted squares: Wnt5a pathway). DVL Disheveled, EMT epithelial–mesenchymal transition, FZD Frizzled
Paper: Inflammation and cancer cell survival: TRAF2 as a key player. Adriana Albini, et al. Cell Death Dis. 2025 Dec;16(1). PMC11997178, F5
Pathway figure: TRAF2 roles in cancer
